# T-box(Ile) regulon

Organism: Bacillus amyloliquefaciens FZB42
Source: RegPrecise 3
Regulator type: RNA regulatory element
Size: 1 genes in 1 operons
Method: comparative genomics reconstruction; positions are relative to the first gene's start codon

Regulated operons:
- ileS. Element: AAAAGACGATTGAAA... at -280 (score 97.2). Genes: ileS (RBAM_015260): Isoleucyl-tRNA synthetase (EC 6.1.1.5).

Biological process: Amino acid metabolism
Effector: Ile-tRNA
Regulator family: RF00230
Regulog: T-box(Ile) - Bacillales
